Reaction: Cyanidin 3-O-glucoside (MNXM1371016) + glutathione (MNXM490899) = GST-cyanidin-3-glucoside (MNXM526117)
Not balanced or not checked.
Compounds:
- Cyanidin 3-O-glucoside (MNXM1371016; seedM:cpd05511), C21H20O11, charge 0, SMILES O=C1C=C(O)C=C2OC(C3=CC=C(O)C(O)=C3)=C(O[C@@H]3O[C@H](CO)[C@@H](O)[C@H](O)[C@H]3O)C=C12
- glutathione (MNXM490899; chebi:57925), C10H16N3O6S, charge -1, SMILES [NH3+][C@@H](CCC(=O)N[C@@H](CS)C(=O)NCC(=O)[O-])C(=O)[O-]
- GST-cyanidin-3-glucoside (MNXM526117; seedM:cpd28897)

The same reaction in each source database:
- ModelSEED: GSH + Cyanidin 3-O-glucoside = GST-cyanidin-3-glucoside

Names: RXNBWI-8141.c; glutathione transferase
EC numbers: 2.5.1.18 (glutathione transferase)
Source identifiers: ModelSEED rxn28898
MetaNetX MNXR178598
